Organism: Bacillus subtilis 168
Source: DBTBS 4.1

Genes
Genes Synonyms Direction Genome position Function COG ID
rapK yobG + 2062150..2063265

 
phrK
+ 2063262..2063384

 

Operon evidence: Primer extension of phrK gene; upstream and downstream gene are on the opposite strand
Reference: McQuade RS, et al. (2001), Genbank AF027868
Comments: no terminator identified in Genbank AF027868

Promoters

Binding factor Regulation Location Absolute position Binding seq.(cis-element) Experimental evidence
SigH Promoter -38:+4 2062988..2063029 CACAGGAAAGACTCATATTAATGGAGAATAAAGTATACGAAG McQuade RS, et al. (2001): PE RG DB

Terminator

Terminator sequence Absolute position Position from stop codon Free energy [kcal/mol] Downstream of
ATTTAGCCCTACTCAAACATTTGAGTGGGCTTTTATTTTATGATT
     >>>>>>>>>>>    <<<<<<<<<<
2063407..2063431
23..47
-15.8
phrK

Regulated operon: rapK-phrK
